Relations of Homo sapiens ITGB3 in PathBank, through Pathway Commons
Pathway Commons derived these pairs by rule from the database's reactions. Any PMIDs belong to those reactions, and may not test the pair.

ITGB3 is in a complex with ITGA2B [PMID 8132607, 8663236, 9030514, 9169439, 10429193, 10684262 and 5 more].